# UBE2D1 (ubiquitin conjugating enzyme E2 D1)

Organism: Homo sapiens
Source: CollecTRI2
Regulator class: candidate transcription cofactor
Content: signed links from curated resources and from text mining of abstracts (ExTRI2); counts in brackets are statements of an increase or a decrease

Activated targets (5):
- MMP2 (matrix metallopeptidase 2): ExTRI2 (2 up, 0 down); PMID 34743754
- HERC5 (HECT and RLD domain containing E3 ubiquitin protein ligase 5): ExTRI2; PMID 15331633
- MMP9 (matrix metallopeptidase 9): ExTRI2 (2 up, 0 down); PMID 34743754
- KRAS (KRas proto-oncogene, GTPase): ExTRI2 (2 up, 0 down); PMID 24709419
- EGFR (epidermal growth factor receptor): ExTRI2; PMID 32669362

Repressed targets (3):
- KDR (kinase insert domain receptor): ExTRI2; PMID 37226882
- SP100 (SP100 nuclear body protein): ExTRI2; PMID 12855769
- TP53 (tumor protein p53): ExTRI2; PMID 37526306, 21044962

Targets with no sign in the literature, given a positive sign by the database's default rules (10):
- BIRC2 (baculoviral IAP repeat containing 2): ExTRI2; PMID 21113135
- CCND1 (cyclin D1): ExTRI2; PMID 21044962
- PTGS2 (prostaglandin-endoperoxide synthase 2): ExTRI2; PMID 17440114
- CYP3A4 (cytochrome P450 family 3 subfamily A member 4): ExTRI2; PMID 19103148
- DAPK3 (death associated protein kinase 3): ExTRI2; PMID 18515077
- TRIM21 (tripartite motif containing 21): ExTRI2; PMID 18845142
- CHFR (checkpoint with forkhead and ring finger domains): ExTRI2; PMID 23239382
- PEX5 (peroxisomal biogenesis factor 5): ExTRI2; PMID 18359941
- PSMD4 (proteasome 26S subunit ubiquitin receptor, non-ATPase 4): ExTRI2; PMID 19240029
- HSPA4 (heat shock protein family A (Hsp70) member 4): ExTRI2; PMID 26010904
